adamts3 and adamts14 process vegfc
GO-CAM causal activity model. Organism: Danio rerio.

Activities in causal order:
1. activity of adamts3 [genetic interaction: PMID 32483144]
   is causally upstream of or within step 2 (protein processing) [genetic interaction: PMID 32483144]
2. protein processing
   input: vegfc [PMID 32483144]
3. activity of adamts14 [genetic interaction: PMID 32483144]
   is causally upstream of or within step 4 (protein processing) [genetic interaction: PMID 32483144]
4. protein processing
   input: vegfc [PMID 32483144]
5. activity of adamts14 [genetic interaction: PMID 32483144]
   is causally upstream of lymphangiogenesis [genetic interaction: PMID 32483144]
6. activity of adamts3 [genetic interaction: PMID 32483144]
   is causally upstream of lymphangiogenesis [genetic interaction: PMID 32483144]

Gene products: adamts14, adamts3, vegfc